Thpo (MGI:MGI:101875)
Organism: Mus musculus
Type: Gene Ontology causal activity model

Annotated activities:
- Thpo acts causally upstream of or within positive regulation of hematopoietic stem cell proliferation [PMID 21540074]
- Thpo acts causally upstream of or within myeloid cell differentiation [PMID 12393382]